MNXR174505: N-acyl-D-glutamate deacylase

Reaction: D-glutamate + Carboxylates = an N-(long-chain-fatty-acyl)-L-glutamate + H2O
Not balanced or not checked.
Compounds:
- D-glutamate (MNXM331; chebi:29986), C5H8NO4, charge -1, SMILES [NH3+][C@H](CCC(=O)[O-])C(=O)[O-]
- Carboxylates (MNXM496984; seedM:cpd26675), CHO2*, charge 0, SMILES [*]C(=O)O[H]
- an N-(long-chain-fatty-acyl)-L-glutamate (MNXM736748; chebi:17583), C6H6NO5*, charge -2, SMILES [*]C(=O)N[C@@H](CCC(=O)[O-])C(=O)[O-]
- H2O (WATER; mnx:WATER), H2O, charge 0, SMILES [H]O[H]
EC numbers: 3.5.1.82 (N-acyl-D-glutamate deacylase)

The same reaction in each source database:
- ModelSEED rxn18172 (N-acyl-D-glutamate deacylase; 3.5.1.82-RXN.c; N-acyl-D-glutamate amidohydrolase): H2O + N-Acyl-D-glutamate = D-Glutamate + Carboxylates
